MNXR197786: Uroporphyrinogen methyltransferase

Reaction: 2 S-adenosyl-L-homocysteine (MNXM1102167) + Dihydrosirohydrochlorin (MNXM1372005) + H(+) (MNXM1) = 2 S-adenosyl-L-methionine (MNXM1363767) + uroporphyrinogen III (MNXM414)
Mass and charge balanced.
Compounds:
- S-adenosyl-L-homocysteine (MNXM1102167; chebi:57856), C14H20N6O5S, charge 0, SMILES NC1=NC=NC2=C1N=CN2[C@@H]1O[C@H](CSCC[C@H]([NH3+])C(=O)[O-])[C@@H](O)[C@H]1O
- Dihydrosirohydrochlorin (MNXM1372005; biggM:dscl), C42H41N4O16, charge -7, SMILES CC1(CC(=O)[O-])C2=CC3=C(CC(=O)[O-])C(CCC(=O)[O-])=C(CC4=C(CCC(=O)[O-])C(CC(=O)[O-])=C(C=C5[NH+]=C(C=C(N2)C1CCC(=O)[O-])C(C)(CC(=O)[O-])C5CCC(=O)[O-])N4)N3
- H(+) (MNXM1; mnx:PROTON), H, charge 1, SMILES [H+]
- S-adenosyl-L-methionine (MNXM1363767; chebi:59789), C15H23N6O5S, charge 1, SMILES C[S+](CC[C@H]([NH3+])C(=O)[O-])C[C@H]1O[C@@H](N2C=NC3=C2N=CN=C3N)[C@H](O)[C@@H]1O
- uroporphyrinogen III (MNXM414; chebi:57308), C40H36N4O16, charge -8, SMILES O=C([O-])CCC1=C2CC3=C(CCC(=O)[O-])C(CC(=O)[O-])=C(CC4=C(CC(=O)[O-])C(CCC(=O)[O-])=C(CC5=C(CC(=O)[O-])C(CCC(=O)[O-])=C(CC(=C1CC(=O)[O-])N2)N5)N4)N3
EC numbers: 2.1.1.107 (uroporphyrinogen-III C-methyltransferase)

The same reaction in each source database:
- BiGG UPP3MT (Uroporphyrinogen methyltransferase): 2 S-Adenosyl-L-homocysteine + Dihydrosirohydrochlorin + H+ = 2 S-Adenosyl-L-methionine + Uroporphyrinogen III
- BiGG UPP3MT_1 (Uroporphyrinogen methyltransferase): 2 S-Adenosyl-L-homocysteine + Dihydrosirohydrochlorin + 2 H+ = 2 S-Adenosyl-L-methionine + Uroporphyrinogen III
- BiGG UPP3MT_3 (Uroporphyrinogen methyltransferase): 2 S-Adenosyl-L-homocysteine + Dihydrosirohydrochlorin + 2 H+ = 2 S-Adenosyl-L-methionine + Uroporphyrinogen III
- VMH UPP3MT: 2 S-Adenosyl-L-methionine + Uroporphyrinogen III => h + 2 S-Adenosyl-L-homocysteine + dihydrosirohydrochlorin
